Inorganic-Compounds (cpd36968) in ModelSEED biochemistry

Synonyms: an inorganic compound

MetaCyc Inorganic-Compounds

Formed in:
- Inorganic-Compounds [inside] <=> Inorganic-Compounds [outside] (rxn47360)